Pathway figure: Pathway of alkane metabolism under sulfate-reducing conditions based on the pathway proposed by Wilkes et al
Paper: Stable Isotopic Studies of n-Alkane Metabolism by a Sulfate-Reducing Bacterial Enrichment Culture. Irene A. Davidova, et al. Appl Environ Microbiol. 2005 Dec;71(12):8174-8182. PMC1317434, F7
Candidate Homo sapiens genes, from OCR of the figure and alias matching: GPR162

Caption: Pathway of alkane metabolism under sulfate-reducing conditions based on the pathway proposed by Wilkes et al. (). The numbered carbons indicate the positions of isotopically heavy carbon atoms (13C). The number indicates the metabolic cycle number, and the lowercase letter and subscript indicate the sites of additional label incorporation as a result of pathway cycling. Metabolites that were experimentally detected using 13C NMR and/or GC-MS are indicated by asterisks.
